Atrazine
Macaca mulatta, Comparative Toxicogenomics Database, MeSH D001280

Atrazine results in decreased expression of mRNA:
- ACE2, ACSL5, ADGRF1, ADORA2A, ADORA2B, AIM2, ANXA1, AOX1, APOBEC3C, APOBEC3G, APOL2, AREG, ARHGDIB, ASS1, ATF7IP2, BATF2, BDH2, BIRC3, BKGD, BLZF1, BST2, BZW1, C1ORF116, C21ORF91, C3AR1, CAMK2D, CARD16, CCDC85B, CD274, CD44, CDC42EP3, CDH13, CDK18, CDSN, CEACAM6, CEACAM8, CHST11, CLDN1, CMKLR2, CMPK2, COL5A1, COTL1, COXFA4L3, CPA4, CPEB3, CPM, CPVL, CRCT1, CRYZ, CSTA, CTNNAL1, CTSS, CXCL11, CXCL2, CYLD, CYP3A5, DDX60, DDX60L, DEF6, DEFB1, DHRS9, DHX32, DKK1, DTX3L, DUSP6, DYNLT1, EAF2, EDN1, EGLN3, EMP3, EPSTI1, ETS1, F2RL1, F3, FAM135A, FASTKD1, FBLIM1, FBXO32, FCGR2B, FMO4, FNDC11, GALNT3, GBP1, GBP2, GBP3, GCA, GDF15, GGT1, GJB3, GJB5, GLIPR1, GLRX, GM2A, GNB4, GPR155, GPR176, GPRC5A, GPRC5B, GYG2, H2AC25, H2BC26, HAND1, HBEGF, HELZ2, HERC5, HES2, HIRA, HLA-F, HOPX, HTR2C, HYAL1, IFI27, IFI35, IFI44, IFI44L, IFIT1B, IFIT2, IFIT3, IFIT5, IFITM1, IFNL1, IGF2BP2, IGFBP7, IL18BP, IL1B, IL1RL1, IL1RN, IMPA1, INA, INHBA, ISG20, ITGA2, ITGB6, KCNN4, KRT16, KRT17, KRT24, KYNU, LACTB, LCN2, LGALS3BP, LIPG, LIPH, LNPEP, LRRN4, LUM, LURAP1L, LVRN, LYZ, MACIR (PMID 29505797)
- MAFF, MAGEA4, MALL, MAOA, MAP1B, MAP3K8, MARCKSL1, MCEE, MDK, METTL4, MGLL, MLKL, MME, MOB4, MOXD1, MX2, MYL12A, NAGK, NAMPT, NCF2, NCOA7, NGF, NSUN6, NT5C3A, OAF, OAS1, OAS2, OAS3, OASL, ODAPH, OLR1, OPLAH, PARP14, PARP9, PCGF5, PDCD1LG2, PDGFB, PDGFRL, PLA2G4C, PLAAT2, PLAAT3, PLAUR, PLPP4, PLS3, PLXNA2, PMAIP1, PNP, POLK, POT1, PPIF, PPP1R3C, PRKCE, PROSER2, PRR9, PSG3, PSMB9, PSTPIP2, PTPRB, PTPRR, PWWP3B, PXYLP1, RASGRF2, RASGRP3, RBM11, RBM41, RCAN1, RFTN1, RFTN2, RGS2, RIPK3, ROBO1, RRAD, RSAD2, RTP4, S100A9, SAMD9, SAMHD1, SAMTOR, SCEL, SEMA3D, SERPINB7, SGK1, SHFL, SIX4, SLC15A3, SLC16A3, SLC38A6, SLC66A3, SLC6A9, SLC7A2, SORBS2, SP140L, SPP1, SPRR1B, SPRR3, SPTSSB, SRD5A1, SRGN, STAMBPL1, STING1, TAFA2, TAFA3, TCEAL7, TFPI, TGFBI, TLR3, TMEM144, TNFAIP3, TNFSF13B, TNFSF18, TP53INP2, TRANK1, TRIM25, TRIM5, TRIP6, TSPAN2, UAP1, UBE2L6, UPP1, USP11, USP18, VEGFC, VLDLR, VSIG10L, WNT7A, XAF1, XK, ZC3HAV1L, ZNF267, ZNF484, ZNF670 (PMID 29505797)
- ACTA1, AK4, ALKBH5, ANKRD1, CAV1, CCDC184, CLDN14, EGLN1, FAM162A, FOXO4, GTF3C6, H2AC12, H2AC6, H2BC7, H3C6, H4C3, H4C8, HELZ, HERC3, HK2, KDM3A, KRT19, NRN1, PFKFB4, PTX3, RAB2B, RIGI, RIMKLA, RIOK3, SAP30, SEC61G, SLC2A1, SLFN5, SSBP1, STC1, TNIP1, UPRT, ZNF395 (PMID 27614199)

Atrazine results in increased expression of mRNA:
- ACO1, ADAM21, ADAP2, ADIRF, AKR7A2, AMOT, ARHGAP22, ARMH4, ASAP3, ATP6V1B1, BCL2L11, CAPN6, CASTOR2, CCDC141, CCDC88C, CD24, CDC20, CDCA3, CDKN2C, CEMIP, CHAF1B, CITED2, CKB, CLDN2, CSAD, CYP1A1, CYP1B1, CYP26A1, DAB2, DACT1, DCLK2, DHCR24, DIO2, DIRAS3, DLX5, DLX6, DNAJB13, DOCK8, DYNC2I2, EFNA1, EFNA5, EPB41L3, ERVMER34-1, EVL, EYA1, FADS1, FOXO4, FRAS1, FREM2, FXYD3, FZD3, GADD45B, GALNT18, GAMT, GARIN4, GAS2L3, GRAMD2A, H2AC12, H2AC15, H2AC16, H2BC3, H2BC8, H3C12, H3C3, H4C4, HADH, HEY1, HINT3, HMCN1, HMGN2, ID2, ID4, IFT122, IQCD, ITGB8, KCNAB1, KCTD2, LBH, LHFPL1, LPCAT2, LRIG1, LRIG3, LYRM2, MAMDC2, MAN1C1, MAN2A2, MED12L, MGST1, MKI67, MMP2, MORC4, MPP7, MSX2, NHSL1, NRGN, NRK, NRP1, OXGR1, P2RX3, P4HA3, PARP1, PCP2, PCYT2, PDGFD, PECR, PEG3, PID1, POLD2, POMT1, PRLR, PRRT2, PRSS12, PTGER3, RDH10, RHEX, ROR1, RPL37A, SCD, SCMH1, SCNN1B, SLC17A8, SLC38A3, SMARCA1, ST3GAL1, STON1, STS, SULF1, TCIM, TCTN2, TEDC2, TENM3, TFPI2, TIPARP, TMEM143, TMEM234, TMT1A, TMX4, TNFRSF19, TROAP, UQCC5, ZNF704, ZNF750 (PMID 29505797)
- EGR1, EGR3, EPB41L4A, FAIM, FAT3, FOS, FOSB, G0S2, GSTK1, JUNB, PCDH11X, PDE8A, PLCB2, SLC4A4, TRIB3, WLS, ZGRF1 (PMID 27614199)
